MNXR179992: biotin-carboxyl-carrier-protein:carbon-dioxide ligase (ADP-forming)

Reaction: hydrogencarbonate (MNXM1094693) + ATP (MNXM3) + Holo-[carboxylase] (MNXM96075) = 3 ADP (MNXM40333) + Carboxybiotin-carboxyl-carrier protein (MNXM738259) + phosphate (MNXM9)
Not balanced or not checked.
Compounds:
- hydrogencarbonate (MNXM1094693; chebi:17544), CHO3, charge -1, SMILES [H]OC(=O)[O-]
- ATP (MNXM3; chebi:30616), C10H12N5O13P3, charge -4, SMILES NC1=NC=NC2=C1N=CN2[C@@H]1O[C@H](COP(=O)([O-])OP(=O)([O-])OP(=O)([O-])[O-])[C@@H](O)[C@H]1O
- Holo-[carboxylase] (MNXM96075; keggC:C06250), C17H27N5O4S*2, charge 0, SMILES [*]NC(=O)[C@H](CCCCNC(=O)CCCC[C@@H]1SCC2NC(=O)NC21)NC([*])=O
- ADP (MNXM40333; chebi:456216), C10H12N5O10P2, charge -3, SMILES NC1=NC=NC2=C1N=CN2[C@@H]1O[C@H](COP(=O)([O-])OP(=O)([O-])[O-])[C@@H](O)[C@H]1O
- Carboxybiotin-carboxyl-carrier protein (MNXM738259; keggC:C04419), C18H26N5O6S*2, charge -1, SMILES [*]NC(=O)[C@H](CCCCNC(=O)CCCC[C@@H]1SCC2C1NC(=O)N2C(=O)[O-])NC([*])=O
- phosphate (MNXM9; chebi:43474), HO4P, charge -2, SMILES [H]OP(=O)([O-])[O-]
EC numbers: 6.3.4.14 (biotin carboxylase)

The same reaction in each source database:
- ModelSEED rxn31681 (biotin-carboxyl-carrier-protein:carbon-dioxide ligase (ADP-forming); R04385_c): ATP + H2CO3 + Holo-[carboxylase] = 3 ADP + Phosphate + Carboxybiotin-carboxyl-carrier protein
